3-methyl-5-(1-methyl-2-pyrrolidinyl)isoxazole
organism not stated, Comparative Toxicogenomics Database, MeSH C088383

Interactions in context:
- 3-methyl-5-(1-methyl-2-pyrrolidinyl)isoxazole binds to and results in increased activity of [CHRNA4 protein binds to CHRNB2 protein] (PMID 10942032)
